Relations of Homo sapiens ITGB4 in PhosphoSitePlus, through Pathway Commons

ITGB4 has its phosphorylation controlled by FGFR1 [PMID 11438664, 23677256]; MAPK3 [PMID 15121854, 17615294, 19005215, 20870721, 23312004]; PRKACA [PMID 15121854, 17615294, 19005215, 20870721, 24719451]; PRKCA [PMID 8698818, 10477766, 12919677, 15121854, 17615294, 19005215 and 14 more]; PRKD1 [PMID 22357621, 26580203]; PRKD2 [PMID 22357621, 26580203]; RPS6KA1 [PMID 15121854, 17615294, 19005215, 20870721, 24719451].